heptadecanoate (n-C17:0) (cpd17019) in ModelSEED biochemistry

formula C17H33O2, charge 0, mass 269.0

Formed in:
- H2O + Phosphatidylethanolamine <=> 0.065 Palmitate + 0.01 ocdca + 0.06 fa1 + 0.065 fa11 + 0.165 fa3 + 0.075 fa6 + 0.19 hexadecenoate + 0.125 octadecenoate + acyl-glycerophosphoethanolamine + 0.035 Iso-C13:0 + 0.015 heptadecanoate (n-C17:0) + 0.125 heptadecenoate (n-C17:1) + 0.06 pentadecenoate (n-C15:1) + 0.01 pentadecanoate (n-C15:0) (rxn13738)
- H2O + Phosphatidylglycerol <=> 0.065 Palmitate + 0.01 ocdca + 0.06 fa1 + 0.065 fa11 + 0.165 fa3 + 0.075 fa6 + 0.19 hexadecenoate + 0.125 octadecenoate + acyl-glycerophosphoglycerol + 0.035 Iso-C13:0 + 0.015 heptadecanoate (n-C17:0) + 0.125 heptadecenoate (n-C17:1) + 0.06 pentadecenoate (n-C15:1) + 0.01 pentadecanoate (n-C15:0) (rxn13739)
Consumed in:
- ATP + ACP + heptadecanoate (n-C17:0) <=> PPi + AMP + heptadecanoyl-ACP (n-C17:0ACP) (rxn13657, EC 6.2.1.20)